Compound: alpha-D-Ribose 1-phosphate
KEGG compound C00620
Also called: Ribose 1-phosphate; D-Ribose 1-phosphate

Properties:
- Formula: C5H11O8P
- Exact mass: 230.0192
- Mol weight: 230.11

Reactions:
- alpha-D-Ribose 1-phosphate <=> D-Ribose 5-phosphate (R01057, EC 5.4.2.2, 5.4.2.7)
- Adenosine + Orthophosphate <=> Adenine + alpha-D-Ribose 1-phosphate (R01561, EC 2.4.2.1)
- Inosine + Orthophosphate <=> Hypoxanthine + alpha-D-Ribose 1-phosphate (R01863, EC 2.4.2.1, 2.4.2.15)
- Uridine + Orthophosphate <=> Uracil + alpha-D-Ribose 1-phosphate (R01876, EC 2.4.2.2, 2.4.2.3)
- ADP-ribose + H2O <=> alpha-D-Ribose 1-phosphate + AMP (R01885, EC 3.6.1.21)
- Guanosine + Orthophosphate <=> Guanine + alpha-D-Ribose 1-phosphate (R02147, EC 2.4.2.1, 2.4.2.15)
- Nicotinamide-beta-riboside + Orthophosphate <=> Nicotinamide + alpha-D-Ribose 1-phosphate (R02294, EC 2.4.2.1)
- Nicotinate D-ribonucleoside + Orthophosphate <=> Nicotinate + alpha-D-Ribose 1-phosphate + H+ (R02295, EC 2.4.2.1)
- Cytidine + Orthophosphate <=> Cytosine + alpha-D-Ribose 1-phosphate (R02296, EC 2.4.2.2)
- Xanthosine + Orthophosphate <=> Xanthine + alpha-D-Ribose 1-phosphate (R02297, EC 2.4.2.1, 2.4.2.-)
- Pyrimidine nucleoside + Orthophosphate <=> Pyrimidine + alpha-D-Ribose 1-phosphate + H+ (R02298, EC 2.4.2.2)
- Urate-3-ribonucleoside + Orthophosphate <=> Urate + alpha-D-Ribose 1-phosphate (R02646, EC 2.4.2.16)
- alpha-D-Ribose 1-phosphate <=> D-Ribose 1,5-bisphosphate (R06837)
- 5-FU + alpha-D-Ribose 1-phosphate <=> 5-Fluorouridine + Orthophosphate (R08229, EC 2.4.2.3)
- N-D-Ribosylpurine + Orthophosphate <=> Purine + alpha-D-Ribose 1-phosphate (R08368, EC 2.4.2.1)
- ADP + alpha-D-Ribose 1-phosphate <=> AMP + D-Ribose 1,5-bisphosphate (R11535, EC 2.7.1.212)
- alpha-D-Ribose 1-phosphate + ATP <=> D-Ribose 1,5-bisphosphate + ADP (R13089, EC 2.7.1.239)

Pathways:
- Pentose phosphate pathway (map00030)
- Purine metabolism (map00230)
- Metabolic pathways (map01100)

Modules:
- Pentose bisphosphate pathway (nucleoside degradation), archaea, nucleoside/NMP => 3-PGA/glycerone phosphate (M00968)

Cross-references:
- PubChem: 3894
- ChEBI: 16300
- PDB-CCD: R1P[PDBj]
- J-GLOBAL: J292.493E
